Reaction: ATP:2-dehydro-D-gluconate 6-phosphate
KEGG reaction R02658

Equation:
ATP + 2-Keto-D-gluconic acid <=> ADP + 6-Phospho-2-dehydro-D-gluconate

Compounds:
ATP (C00002, C10H16N5O13P3)
ADP (C00008, C10H15N5O10P2)
6-Phospho-2-dehydro-D-gluconate (C01218, C6H11O10P)
2-Keto-D-gluconic acid (C06473, C6H10O7)

Substrate-product pairs:
ATP / ADP (RC00002)
6-Phospho-2-dehydro-D-gluconate / 2-Keto-D-gluconic acid (RC00017)

Pathways:
Pentose phosphate pathway (map00030)
Metabolic pathways (map01100)
Microbial metabolism in diverse environments (map01120)

Enzymes:
dehydrogluconokinase (EC 2.7.1.13)

Orthologs:
dehydrogluconokinase (kguK, K11441)

Cross-references:
RHEA: 10791
